MNXR132643: RXN-8776.c

Reaction: aldehydo-D-arabinose (MNXM1369503) + NADP(+) (MNXM5) = H(+) (MNXM1) + NADPH (MNXM738702) + D-arabinono-1,4-lactone (MNXM778)
Mass and charge balanced.
Compounds:
- aldehydo-D-arabinose (MNXM1369503; chebi:46983), C5H10O5, charge 0, SMILES O=C[C@@H](O)[C@H](O)[C@H](O)CO
- NADP(+) (MNXM5; chebi:58349), C21H25N7O17P3, charge -3, SMILES NC(=O)C1=CC=C[N+]([C@@H]2O[C@H](COP(=O)([O-])OP(=O)([O-])OC[C@H]3O[C@@H](N4C=NC5=C4N=CN=C5N)[C@H](OP(=O)([O-])[O-])[C@@H]3O)[C@@H](O)[C@H]2O)=C1
- H(+) (MNXM1; mnx:PROTON), H, charge 1, SMILES [H+]
- NADPH (MNXM738702; chebi:57783), C21H26N7O17P3, charge -4, SMILES NC(=O)C1=CN([C@@H]2O[C@H](COP(=O)([O-])OP(=O)([O-])OC[C@H]3O[C@@H](N4C=NC5=C4N=CN=C5N)[C@H](OP(=O)([O-])[O-])[C@@H]3O)[C@@H](O)[C@H]2O)C=CC1
- D-arabinono-1,4-lactone (MNXM778; chebi:16292), C5H8O5, charge 0, SMILES O=C1O[C@H](CO)[C@@H](O)[C@@H]1O
EC numbers: 1.1.1.117 (D-arabinose 1-dehydrogenase [NAD(P)(+)]); 1.1.1.179 (D-xylose 1-dehydrogenase (NADP(+), D-xylono-1,5-lactone-forming)); 1.3.1.20 (trans-1,2-dihydrobenzene-1,2-diol dehydrogenase)

The same reaction in each source database:
- SABIO-RK 1725: NADP+ + D-Arabinose = H+ + NADPH + D-Arabinono-1,4-lactone
- ModelSEED rxn25140 (RXN-8776.c): NADP + D-ARABINOSE = NADPH + H+ + D-Arabinono-1,4-lactone
